# UDP-N-acetyl-beta-D-mannosaminouronate
KEGG compound C04427

Properties
- Formula: C17H25N3O18P2
- Exact mass: 621.0608
- Mol weight: 621.3372

Cross-references
- PubChem:
- ChEBI:
- NIKKAJI:
